Ortholog: ATPase family AAA domain-containing protein 3A/B
KEGG ortholog K17681
Symbol: ATAD3A_B

Diseases:
- Harel-Yoon syndrome (H02448)

Functional classification:
- KEGG Orthology (KO) > Brite Hierarchies > Protein families: genetic information processing > Mitochondrial biogenesis
- Mitochondrial biogenesis > Mitochondrial DNA transcription, translation, and replication factors > Mitochondrial DNA replication factors > Other Mitochondrial DNA replication factors

Genes in model organisms:
- Homo sapiens (human): ATAD3A, ATAD3B
- Mus musculus (house mouse): Atad3a
- Drosophila melanogaster (fruit fly): bor
- Caenorhabditis elegans (nematode): atad-3
- Arabidopsis thaliana (thale cress): AT2G18330, AT3G03060, AT4G36580, AT5G16930
- Rattus norvegicus (rat): Atad3a
- Danio rerio (zebrafish): atad3
- Oryza sativa japonica (Japanese rice): 4330409, 4330465

References:
- He J et al. Mitochondrial nucleoid interacting proteins support mitochondrial protein synthesis. Nucleic Acids Res 40:6109-21 (2012) doi:10.1093/nar/gks266
